An enzyme class
Reactions measured:
- H+ + NADPH + 2 Aquacob(III)alamin <-> 2 H2O + NADP+ + 2 Cob(II)alamin
- H+ + NADPH + 2 Hydroxycobalamin <-> 2 H2O + NADP+ + 2 Cob(II)alamin

EC 1.16.1.5, aquacobalamin reductase (NADPH) (SABIO-RK enzyme)
Other names: cob(II)alamin:NADP+ oxidoreductase; aquacobalamin (reduced nicotinamide adenine dinucleotide phosphate) reductase; NADPH-linked aquacobalamin reductase; NADPH2:aquacob(III)alamin oxidoreductase
Class: Oxidoreductases > Oxidizing metal ions > With NAD(+) or NADP(+) as acceptor